MNXR100668: 2-[hydroxy(phenyl)methyl]-succinyl-CoA dehydrogenase

Reaction: NADH + 2-succinylbenzoyl-CoA = (Hydroxymethylphenyl)succinyl-CoA + NAD(+)
Not balanced or not checked.
Compounds:
- NADH (MNXM10; chebi:57945), C21H27N7O14P2, charge -2, SMILES NC(=O)C1=CN([C@@H]2O[C@H](COP(=O)([O-])OP(=O)([O-])OC[C@H]3O[C@@H](N4C=NC5=C4N=CN=C5N)[C@H](O)[C@@H]3O)[C@@H](O)[C@H]2O)C=CC1
- 2-succinylbenzoyl-CoA (MNXM726805; chebi:57364), C32H39N7O20P3S, charge -5, SMILES CC(C)(COP(=O)([O-])OP(=O)([O-])OC[C@H]1O[C@@H](N2C=NC3=C2N=CN=C3N)[C@H](O)[C@@H]1OP(=O)([O-])[O-])[C@@H](O)C(=O)NCCC(=O)NCCSC(=O)CCC(=O)C1=CC=CC=C1C(=O)[O-]
- (Hydroxymethylphenyl)succinyl-CoA (MNXM734596; biggM:hmpscoa)
- NAD(+) (MNXM8; chebi:57540), C21H26N7O14P2, charge -1, SMILES NC(=O)C1=CC=C[N+]([C@@H]2O[C@H](COP(=O)([O-])OP(=O)([O-])OC[C@H]3O[C@@H](N4C=NC5=C4N=CN=C5N)[C@H](O)[C@@H]3O)[C@@H](O)[C@H]2O)=C1

The same reaction in each source database:
- BiGG HMPSCD (2-[hydroxy(phenyl)methyl]-succinyl-CoA dehydrogenase): H+ + Nicotinamide adenine dinucleotide - reduced + O-Succinylbenzoyl-CoA = Nicotinamide adenine dinucleotide + (Hydroxymethylphenyl)succinyl-CoA
